A human network variation map (an asterisk marks a variant)

Members
- TNF-NFKB signaling pathway (N00151): TNF -> TNFRSF1A -> (RIPK1+TRADD+TRAF2/5) -> (TAB1/2/3+TAK1) -> IKK -> NFKBIA -> NFKB
- Shigella OspI to TNF-NFKB signaling pathway (N00944): OspI -| UBC13 -> TRAF2
- Shigella IpaH1.4/2.5 to TNF-NFKB signaling pathway (N00945): IpaH1.4/2.5 -| RFN31 -> RIPK1 -> (TAB1/2/3+TAK1) -> IKK -> NFKBIA -> NFKB
- Escherichia/Shigella NleE/OspZ to TNF-NFKB signaling pathway (N00927): NleE -| (TAB2/3)
- Shigella OspG to TNF-NFKB signaling pathway (N00942): OspG -| (UBE2D2+(RBX1+CUL1+SKP1)+FBXW1/11) -> NFKBIA
- Shigella IpaH4.5 to TNF-NFKB signaling pathway (N00943): IpaH4.5 -| RELA
- Autophagy-vesicle nucleation/elongation/maturation, LC3-II formation (N00156): LC3 -- ATG4 >> ATG7 >> ATG3 >> (ATG12+ATG5+ATG16L1) -> LC3-II
- Shigella IcsP to Autophagy-vesicle elongation (N01284): IcsP -| C3 == ATG16L
- TLR2/4-MAPK signaling pathway (N00438): (TLR2,TLR4) -> (TIRAP+MYD88) -> (IRAK4+IRAK1) -> (TRAF6+TAK1+TAB2) -> (MEK,MKK3/6,MKK4/7) -> (ERK,p38,JNK) -> AP1
- Shigella OspF to TLR2/4-MAPK signaling pathway (N01283): OspF -| (ERK,p38)
- NOD-NFKB signaling pathway (N00940): (NOD1,NOD2) -> RIPK2 -> IKK -> NFKBIA -> NFKB
- Shigella IpaH9.8 to NOD-NFKB signaling pathway (N00941): (IpaH9.8+TNIP1) -| IKBKG
- NLRP3 inflammasome signaling pathway (N00742): (NLRP3+PYCARD) -> CASP1 -> (IL1B,IL18,IL33)
- Shigella IpaH7.8 to NLRP3 Inflammasome signaling pathway (N00948): IpaH7.8 -| GLMN -| (NLRP3+PYCARD) -> CASP1 -> IL1B
- NLRC4 inflammasome signaling pathway (N00867): (NLRC4+PYCARD) -> CASP1 -> (IL1B,IL18)
- Shigella IpaB to NLRC4 Inflammasome signaling pathway (N00949): IpaB -> K+ -> (NLRC4+PYCARD) -> CASP1 -> IL1B
- cGAS-STING signaling pathway (N00395): DNA -> CGAS -> cGAMP -> STING1 -> TBK1 -> IRF3 => (IFNA,IFNB)
- Shigella IpaJ to cGAS-STING signaling pathway (N00946): IpaJ -| ARF1 -> TMEM173
- Shigella Ipa4.5 to cGAS-STING signaling pathway (N00947): Ipa4.5 -| TBK1
- ITGA/B-RhoGEF-RhoA signaling pathway (N01072): FN1 -> (ITGA+ITGB) -> PTK2 -> ARHGEF28 -> RHOA
- Shigella IpaA to ITGA/B-RhoGEF-RhoA signaling pathway (N01074): IpaA -> RHOA -> ROCK1/2 -> MLC
- Shigella IpgB2 to ITGA/B-RhoGEF-RhoA signaling pathway (N01073): IpgB2 -> RHOA
- Shigella IcsB to ITGA/B-RhoGEF-RhoA signaling pathway (N01075): IcsB -| RHOA
- ITGA/B-FAK-RAC signaling pathway (N01068): FN1 -> (ITGA+ITGB) -> (SRC,PTK2) -> (PXN,CRK+BCAR1) -> (DOCK1+ELMO1) -> RAC
- Shigella IpgB1 to ITGA/B-FAK-RAC signaling pathway (N01069): IpgB1 -> RAC1
- Shigella IcsB to ITGA/B-FAK-RAC signaling pathway (N01077): IcsB -| RAC1
- Shigella IpgB1 to ITGA/B-RHOG-RAC signaling pathway (N00952): IpgB1 -> (DOCK1+ELMO) -> RAC1
- ITGA/B-FAK-CDC42 signaling pathway (N01070): FN1 -> (ITGA+ITGB) -> (SRC,PTK2) -> PXN -> (GIT2+ARHGEF7) -> CDC42
- Shigella IpgB1 to ITGA/B-FAK-CDC42 signaling pathway (N01071): IpgB1 -> CDC42
- Shigella IcsB to ITGA/B-FAK-CDC42 signaling pathway (N01076): IcsB -| CDC42
- ARNO-ARF-ACTB_G signaling pathway (N01066): ARNO -> ARF6 -> ARF1 -> (WASF+ABI1+HSPC300+CYFIP+NCKAP1) -> ARP2/3 -> (ACTB,ACTG1)
- Shigella IpgD to ARNO-ARF-ACTB_G signaling pathway (N01067): IpgD -> PI(5)P -> PI3K -> PIP3 -> ARNO -> ARF6 -> ARF1 -> (WASF+ABI1+HSPC300+CYFIP+NCKAP1) -> ARP2/3 -> (ACTB,ACTG1)
- EGF-EGFR-Actin signaling pathway (N01078): EGF -> EGFR -> SRC -> CTTN -> NCK -> (WASL+WIPF) -> ARP2/3 -> (ACTB,ACTG1)
- Shigella IpaC to Actin signaling pathway (N01079): IpaC -> SRC -> CTTN -> ARP2/3 -> (ACTB,ACTG1)
- ITGA/B-TALIN/VINCULIN signaling pathway (N01080): FN1 -> (ITGA+ITGB) -> (PTK2+PXN+ILK) -> (TLN+ACTN1/4+VCN) -> (ACTB,ACTG1)
- Shigella IpaB/C/D to ITGA/B-TALIN/VINCULIN signaling pathway (N01081): (IpaB+IpaC,IpaD) -> (ITGA5+ITGB1) -> (PTK2+PXN) -> (TLN+VCN) -> (ACTB,ACTG1)
- Shigella OspE to ITGA/B-TALIN/VINCULIN signaling pathway (N01083): OspE -| (PTK2+PXN+ILK)
- Shigella IpaA to ITGA/B-TALIN/VINCULIN signaling pathway (N01082): IpaA -> (ACTN1/4+VCN)

The map described above: Shigella
KEGG network variation map nt06182, Homo sapiens
Category: Disease view; Bacterial infection

Diseases
- Shigellosis (H00299)

Cross-references
- PATH: hsa05131
